RHEA:23336: iodide peroxidase

Enzyme classification: EC 1.11.1.8, iodide peroxidase
Equation: 2 iodide + H2O2 + 2 H(+) = diiodine + 2 H2O
Left side:
- 2 x iodide: CHEBI:16382; formula I, charge -1; SMILES [I-]
- 2 x H(+) [hydron]: CHEBI:15378; formula H, charge 1; SMILES [H+]
- H2O2 [hydrogen peroxide]: CHEBI:16240; formula H2O2, charge 0; SMILES OO
Right side:
- diiodine: CHEBI:17606; formula I2, charge 0; SMILES II
- 2 x H2O [water]: CHEBI:15377; formula H2O, charge 0; SMILES O
Reaction SMILES (left to right): [I-].[I-].[H]OO[H].[H+].[H+]>>II.[H]O[H].[H]O[H]
Status: approved, chemically balanced.
Gene Ontology function: GO:0004447 iodide peroxidase activity
Cross-references: MetaCyc IODIDE-PEROXIDASE-RXN; KEGG R02810

Enzymes curated in Swiss-Prot (5 proteins, 5 organisms):
- Sus scrofa (Pig): TPO, Thyroid peroxidase (P09933; experimental; PMID:12325367, PMID:2996435, PMID:7142155)
- Canis lupus familiaris (Dog) (Canis familiaris): TPO, Thyroid peroxidase (Q8HYB7; by similarity)
- Homo sapiens (Human): TPO, Thyroid peroxidase (P07202; by similarity)
- Mus musculus (Mouse): Tpo, Thyroid peroxidase (P35419; by similarity)
- Rattus norvegicus (Rat): Tpo, Thyroid peroxidase (P14650; by similarity)

Literature: PMID:7142155, PMID:8448141, PMID:16098474, PMID:6706930, PMID:7021557, PMID:8651700, PMID:2996435
